Guanine Nucleotides
Mus musculus, Comparative Toxicogenomics Database, MeSH D006150

Effects on cell and tissue processes:
- dibenzo(a,l)pyrene promotes the reaction [[N'-nitrosonornicotine results in increased cellular response to DNA damage stimulus] which results in increased mutagenesis of Guanine Nucleotides], in Tongue (PMID 31433626)
- N'-nitrosonornicotine promotes the reaction [[dibenzo(a,l)pyrene results in increased cellular response to DNA damage stimulus] which results in increased mutagenesis of Guanine Nucleotides], in Tongue (PMID 31433626)
- dibenzo(a,l)pyrene promotes the reaction [[N'-nitrosonornicotine results in increased DNA modification] which results in increased mutagenesis of Guanine Nucleotides], in Tongue (PMID 31433626)
- [dibenzo(a,l)pyrene results in increased DNA modification] which results in increased mutagenesis of Guanine Nucleotides, in Tongue (PMID 31433626)
- N'-nitrosonornicotine promotes the reaction [[dibenzo(a,l)pyrene results in increased DNA modification] which results in increased mutagenesis of Guanine Nucleotides], in Tongue (PMID 31433626)
- [N'-nitrosonornicotine results in increased DNA modification] which results in increased mutagenesis of Guanine Nucleotides, in Tongue (PMID 31433626)
